Organism: Homo sapiens

Regulation collected from pathway and interaction resources:
- FOXP3 (Forkhead box protein P3) regulates transcription of [this gene product] [HTRIdb; PMID 20554955]

Target: GOLGA6L10
Identifier: A6NI86
Protein name: Golgin subfamily A member 6-like protein 10